OR2AT4-mediated signaling pathway in hair follicle. IL: interleukin
Association between Olfactory Receptors and Skin Physiology. Jinyoung Seo, et al. Ann Dermatol. 2022 Apr;34(2):87-94. PMC8989906, F3

Possible Homo sapiens genes, matched automatically to the figure's text: AKT1, AKT2, AKT3, PIK3CA, PIK3CB, PIK3CD, PIK3CG, PIK3R3, PIK3R4, PIK3R5, PIK3R6, PIK3R1, PIK3R2, TP53, TP63, TP73, NFKB1, ANGPT1, ANGPT2, ANGPT4, AREG, BDNF, CSF1, EFNA1, EFNA2, EFNA3, EFNA4, EFNA5, EGF, EREG, FGF1, FGF10, FGF16, FGF17, FGF18, FGF19, FGF2, FGF20, FGF21, FGF22, FGF23, FGF3, FGF4, FGF5, FGF6, FGF7, FGF8, FGF9, FLT3LG, HGF, IGF1, IGF2, INS, KITLG, NGF, NTF3, NTF4, PDGFA, PDGFB, PDGFC, PDGFD, PGF, TGFA, VEGFA, VEGFB, VEGFC, VEGFD, OR2AT4, CHEK2, IL1A, IL1B
